Pathway: tricarboxylic acid cycle
Organism: Mycobacterium tuberculosis (strain CDC 1551 / Oshkosh)

Class: Carbohydrate metabolism

Sub-pathway: (S)-malate from fumarate
Step 1 of 1: Fumarate hydratase class II, gene fumC (MT1130), UniProt P9WN92, EC 4.2.1.2
  (S)-malate = fumarate + H2O [RHEA:12460]
  Location: Cytoplasm
  Evidence for the pathway: by sequence model

Sub-pathway: oxaloacetate from (S)-malate (quinone route)
Step 1 of 1: Probable malate:quinone oxidoreductase, gene mqo (MT2918), UniProt P9WJP4, EC 1.1.5.4
  (S)-malate + a quinone = a quinol + oxaloacetate [RHEA:46012]
  Cofactors: FAD

Sub-pathway: isocitrate from oxaloacetate
Step 1 of 2: Putative citrate synthase 2, gene citA (MT0912), UniProt P9WPD2, EC 2.3.3.16
  oxaloacetate + acetyl-CoA + H2O = citrate + CoA + H(+) [RHEA:16845]
Step 1 of 2: Citrate synthase 1, gene gltA2 (MT0920), UniProt P9WPD4, EC 2.3.3.16
  oxaloacetate + acetyl-CoA + H2O = citrate + CoA + H(+) [RHEA:16845]

Sub-pathway: succinate from 2-oxoglutarate (transferase route)
Step 1 of 2: Multifunctional 2-oxoglutarate metabolism enzyme, gene kgd (MT1286), UniProt P9WIS4, EC 2.2.1.5, 4.1.1.71, 1.2.4.2, 2.3.1.61
  glyoxylate + 2-oxoglutarate + H(+) = 2-hydroxy-3-oxoadipate + CO2 [RHEA:14341]
  2-oxoglutarate + H(+) = succinate semialdehyde + CO2 [RHEA:10524]
  N(6)-[(R)-lipoyl]-L-lysyl-[protein] + 2-oxoglutarate + H(+) = N(6)-[(R)-S(8)-succinyldihydrolipoyl]-L-lysyl-[protein] + CO2 [RHEA:12188]
  N(6)-[(R)-dihydrolipoyl]-L-lysyl-[protein] + succinyl-CoA = N(6)-[(R)-S(8)-succinyldihydrolipoyl]-L-lysyl-[protein] + CoA [RHEA:15213]
  Cofactors: Mg(2+), thiamine diphosphate
  Function: Shows three enzymatic activities that share a first common step, the attack of thiamine-PP on 2-oxoglutarate (alpha-ketoglutarate, KG), leading to the formation of an enamine-thiamine-PP intermediate upon decarboxylation. Thus, displays KGD activity, catalyzing the decarboxylation from five-carbon 2-oxoglutarate to four-carbon succinate semialdehyde (SSA). Also catalyzes C-C bond formation between the activated aldehyde formed after decarboxylation of alpha-ketoglutarate and the carbonyl of glyoxylate (GLX), to yield 2-hydroxy-3-oxoadipate (HOA), which spontaneously decarboxylates to form 5-hydroxylevulinate (HLA). And is also a component of the 2-oxoglutarate dehydrogenase (ODH) complex, that catalyzes the overall conversion of 2-oxoglutarate to succinyl-CoA and CO(2). The KG decarboxylase and KG dehydrogenase reactions provide two alternative, tightly regulated, pathways connecting the oxidative and reductive branches of the TCA cycle, which can endow M.tuberculosis with the metabolic plasticity required for growth on diverse host-derived carbon sources. Appears to play a predominant role in growth on carbohydrates as the sole carbon source, and only a minimal role during growth on fatty acids (By similarity).

Sub-pathway: succinyl-CoA from 2-oxoglutarate (dehydrogenase route)
Step 1 of 1: Multifunctional 2-oxoglutarate metabolism enzyme, gene kgd (MT1286), UniProt P9WIS4, EC 2.2.1.5, 4.1.1.71, 1.2.4.2, 2.3.1.61
  glyoxylate + 2-oxoglutarate + H(+) = 2-hydroxy-3-oxoadipate + CO2 [RHEA:14341]
  2-oxoglutarate + H(+) = succinate semialdehyde + CO2 [RHEA:10524]
  N(6)-[(R)-lipoyl]-L-lysyl-[protein] + 2-oxoglutarate + H(+) = N(6)-[(R)-S(8)-succinyldihydrolipoyl]-L-lysyl-[protein] + CO2 [RHEA:12188]
  N(6)-[(R)-dihydrolipoyl]-L-lysyl-[protein] + succinyl-CoA = N(6)-[(R)-S(8)-succinyldihydrolipoyl]-L-lysyl-[protein] + CoA [RHEA:15213]
  Cofactors: Mg(2+), thiamine diphosphate

Sub-pathway: succinate from succinyl-CoA (ligase route)
Step 1 of 1: Succinate--CoA ligase [ADP-forming] subunit beta, gene sucC (MT0978), UniProt P9WGC4, EC 6.2.1.5
  succinyl-CoA + ADP + phosphate => succinate + ATP + CoA [RHEA:17661]
  succinyl-CoA + GDP + phosphate => GTP + succinate + CoA [RHEA:22120]
  Cofactors: Mg(2+)
  Function: Succinyl-CoA synthetase functions in the citric acid cycle (TCA), coupling the hydrolysis of succinyl-CoA to the synthesis of either ATP or GTP and thus represents the only step of substrate-level phosphorylation in the TCA. The beta subunit provides nucleotide specificity of the enzyme and binds the substrate succinate, while the binding sites for coenzyme A and phosphate are found in the alpha subunit.
  Evidence for the pathway: by sequence model
Step 1 of 1: Succinate--CoA ligase [ADP-forming] subunit alpha, gene sucD (MT0979), UniProt P9WGC6, EC 6.2.1.5
  succinyl-CoA + ADP + phosphate => succinate + ATP + CoA [RHEA:17661]
  succinyl-CoA + GDP + phosphate => GTP + succinate + CoA [RHEA:22120]
  Evidence for the pathway: by sequence model
